Fpr1: innate immunity interactions
Curated in InnateDB. Organism: Mus musculus.

Fpr1 interacts with Cebpd (physical association; Fpr1 dna). chromatin immunoprecipitation array, macrophage, bone marrow, PMID 19270711